Curated chemical-gene interactions, Comparative Toxicogenomics Database
Organism: Eisenia fetida

The compound results in increased expression of mRNA:
- CAT, MT (PMID 22137962)

Compound: Zinc Oxide (MeSH D015034)
